Category: Osteoarthrosis Deformans
Organism: Homo sapiens
Source: DisGeNet, disease

Members (88):
1. ACAA2, ACO1, ACTB, ADGRG2, AGER, AK4, AKR1C1, AKR1C2, ALDH1A2, ASPN, ATP1A3, ATP6V1B2, BMP4, BMP6, CALCA, CHI3L1, CLIC1, CLIC4, CLU, COL1A2, COL2A1, COL6A2, COMP, CTSD, CXCL2, CXCL6, DAPP1, DDX3X, DPYSL2, EDIL3, EEF2, ENO1, ESD, ETFA, EZR, FRZB, FTL, GAPDH, GDF5, GLS, GSTK1, HADHA, HIBCH, IDH2, IDH3A, IL1B, IMMT, ISOC2, LTBP3, MATN3
2. MSN, MVP, MYH13, NDUFS8, NDUFV1, NME2, OPA1, P3H3, PDCD6IP, PDHA1, PLCD1, PLOD2, PLS3, POU3F3, PPARG, PPP2R1A, PSMB1, RAN, RCN3, RUNX2, S100A4, SCRN1, SDCBP, SDHA, SEC23A, SGCG, SLC2A1, SMAD3, SOD2, TFPI2, TGM2, TRAP1, TRIM2, TRPV4, TXNRD1, VDAC2, VIM, YWHAQ